Isopentenyl diphosphate biosynthesis via DXP pathway in Bacillus thuringiensis subsp. konkukian (strain 97-27)

Class: Isoprenoid biosynthesis

Sub-pathway: isopentenyl diphosphate from 1-deoxy-D-xylulose 5-phosphate
Step 1 of 6: 1-deoxy-D-xylulose 5-phosphate reductoisomerase 1, gene dxr1 (BT9727_3144), UniProt Q6HG59, EC 1.1.1.267
  1-deoxy-D-xylulose 5-phosphate + NADPH + H(+) => 2-C-methyl-D-erythritol 4-phosphate + NADP(+) [RHEA:13717]
  Cofactors: Mg(2+), Mn(2+)
  Function: Catalyzes the NADPH-dependent rearrangement and reduction of 1-deoxy-D-xylulose-5-phosphate (DXP) to 2-C-methyl-D-erythritol 4-phosphate (MEP).
  Evidence for the pathway: by sequence model
Step 1 of 6: 1-deoxy-D-xylulose 5-phosphate reductoisomerase 2, gene dxr2 (BT9727_3562), UniProt Q6HEZ4, EC 1.1.1.267
  1-deoxy-D-xylulose 5-phosphate + NADPH + H(+) => 2-C-methyl-D-erythritol 4-phosphate + NADP(+) [RHEA:13717]
  Cofactors: Mg(2+), Mn(2+)
  Evidence for the pathway: by sequence model
Step 2 of 6: 2-C-methyl-D-erythritol 4-phosphate cytidylyltransferase, gene ispD (BT9727_0082), UniProt Q6HPT2, EC 2.7.7.60
  2-C-methyl-D-erythritol 4-phosphate + CTP + H(+) = 4-CDP-2-C-methyl-D-erythritol + diphosphate [RHEA:13429]
  Evidence for the pathway: by sequence model
Step 3 of 6: 4-diphosphocytidyl-2-C-methyl-D-erythritol kinase, gene ispE (BT9727_0040), UniProt Q6HPX2, EC 2.7.1.148
  4-CDP-2-C-methyl-D-erythritol + ATP = 4-CDP-2-C-methyl-D-erythritol 2-phosphate + ADP + H(+) [RHEA:18437]
  Evidence for the pathway: by sequence model
Step 4 of 6: 2-C-methyl-D-erythritol 2,4-cyclodiphosphate synthase, gene ispF (BT9727_0083), UniProt Q6HPT1, EC 4.6.1.12
  4-CDP-2-C-methyl-D-erythritol 2-phosphate = 2-C-methyl-D-erythritol 2,4-cyclic diphosphate + CMP [RHEA:23864]
  Cofactors: a divalent metal cation
  Function: Involved in the biosynthesis of isopentenyl diphosphate (IPP) and dimethylallyl diphosphate (DMAPP), two major building blocks of isoprenoid compounds. Catalyzes the conversion of 4-diphosphocytidyl-2-C-methyl-D-erythritol 2-phosphate (CDP-ME2P) to 2-C-methyl-D-erythritol 2,4-cyclodiphosphate (ME-CPP) with a corresponding release of cytidine 5-monophosphate (CMP).
  Evidence for the pathway: by sequence model
Step 5 of 6: 4-hydroxy-3-methylbut-2-en-1-yl diphosphate synthase (flavodoxin), gene ispG (BT9727_4018), UniProt Q6HDN9, EC 1.17.7.3
  (2E)-4-hydroxy-3-methylbut-2-enyl diphosphate + oxidized [flavodoxin] + H2O + 2 H(+) = 2-C-methyl-D-erythritol 2,4-cyclic diphosphate + reduced [flavodoxin] [RHEA:43604]
  Cofactors: [4Fe-4S] cluster
  Evidence for the pathway: by sequence model
Step 6 of 6: 4-hydroxy-3-methylbut-2-enyl diphosphate reductase, gene ispH (BT9727_4028), UniProt Q6HDN0, EC 1.17.7.4
  isopentenyl diphosphate + 2 oxidized [2Fe-2S]-[ferredoxin] + H2O = (2E)-4-hydroxy-3-methylbut-2-enyl diphosphate + 2 reduced [2Fe-2S]-[ferredoxin] + 2 H(+) [RHEA:24488]
  dimethylallyl diphosphate + 2 oxidized [2Fe-2S]-[ferredoxin] + H2O = (2E)-4-hydroxy-3-methylbut-2-enyl diphosphate + 2 reduced [2Fe-2S]-[ferredoxin] + 2 H(+) [RHEA:24825]
  Cofactors: [4Fe-4S] cluster
  Function: Catalyzes the conversion of 1-hydroxy-2-methyl-2-(E)-butenyl 4-diphosphate (HMBPP) into a mixture of isopentenyl diphosphate (IPP) and dimethylallyl diphosphate (DMAPP). Acts in the terminal step of the DOXP/MEP pathway for isoprenoid precursor biosynthesis.
  Evidence for the pathway: by sequence model
